Pathway figure: Schematic model of malonic acid (MA) inhibiting ultraviolet (UV) B-induced reactive oxygen species (ROS) activity
Paper: Malonic Acid Isolated from Pinus densiflora Inhibits UVB-Induced Oxidative Stress and Inflammation in HaCaT Keratinocytes. Cheolwoo Park, et al. Polymers (Basel). 2021 Mar;13(5):816. PMC7961482, F6

Caption: A schematic model of malonic acid (MA) inhibiting ultraviolet (UV) B-induced reactive oxygen species (ROS) activity. MA inhibits UVB-induced ROS in skin cells and suppresses mitogen-activated protein kinase (MAPK) and nuclear factor (NF)-κB signaling pathways through the reduced activity of the MAPK/activator protein 1 (AP-1) complex, matrix metalloproteinase (MMP) expression, and NF-κB activity. In addition, the transforming growth factor (TGF)-β/Smad signaling pathway is increased to promote collagen production. These results suggest MA inhibits skin inflammation and photoaging. (Blue arrow: ROS induced signaling without MA treatment, Red arrow: ROS signaling with MA treatment).
